Coenzyme A biosynthesis in Streptococcus pyogenes serotype M3 (strain ATCC BAA-595 / MGAS315)

Class: Cofactor biosynthesis

Sub-pathway: CoA from (R)-pantothenate
Step 1 of 5: Pantothenate kinase, gene coaA (SpyM3_0871), UniProt P0DA40, EC 2.7.1.33
  (R)-pantothenate + ATP = (R)-4'-phosphopantothenate + ADP + H(+) [RHEA:16373]
  Location: Cytoplasm
Step 4 of 5: Phosphopantetheine adenylyltransferase, gene coaD (SpyM3_1188), UniProt P0DA42, EC 2.7.7.3
  (R)-4'-phosphopantetheine + ATP + H(+) = 3'-dephospho-CoA + diphosphate [RHEA:19801]
  Cofactors: Mg(2+)
  Location: Cytoplasm
  Evidence for the pathway: by sequence model
Step 5 of 5: Dephospho-CoA kinase, gene coaE (SpyM3_0348), UniProt P0DA44, EC 2.7.1.24
  3'-dephospho-CoA + ATP = ADP + CoA + H(+) [RHEA:18245]
  Location: Cytoplasm
  Evidence for the pathway: by sequence model
